Pathway figure: The switching role of Beta-adrenergic receptor signalling in cell survival or death decision of cardiomyocytes
Paper: The switching role of β-adrenergic receptor signalling in cell survival or death decision of cardiomyocytes. Sung-Young Shin, et al. Nat Commun. 2014 Dec 17;5:5777. PMC4284638, F8
Text mining of the figure suggests these Homo sapiens genes: PDE3B, MAPK1, PDE3A, MAPK3

Caption: The eight essential regulatory links of the β-AR signalling network are primarily responsible for the switching response of Bcl-2 (thin solid lines). Among these, the ERK1/2 and ICER-mediated incoherent feed-forward loop is the core regulatory circuit that robustly generates the Bcl-2 switching response of cardiomyocytes, in which the ERK1/2 pathway at a low concentration range of ISO positively regulates Bcl-2 induction and thus cell survival ensues, whereas the PKA-ICER-CREB pathway at a high concentration range negatively regulates Bcl-2 induction and therefore promotes cell death.
